microRNA: hsa-miR-4728-5p
Species: Mus musculus
Database: miRTarBase
Content: experimentally tested microRNA to target interactions; genes are those of the organism named

Weak evidence from HITS-CLIP聽, PMID 24038734 (1):
- Itga11 (integrin alpha 11)
